Biosynthesis of gibepyrone-A in Fusarium fujikuroi IMI 58289

Organism: Fusarium fujikuroi IMI 58289 (NCBI taxon 1279085)
Biosynthetic class: PKS
Locus: HF679033.1, positions 2066369-2088912
Annotation: completeness unknown, quality questionable.

Compounds
gibepyrone-A: C10H12O2, 164.0837 Da; SMILES C\C=C(/C)C1=CC=C(C)C(=O)O1; database ids npatlas:NPA019445

Genes, in cluster order
FFUJ_12019 (CCT76077.1; 438 aa, + strand): uncharacterized protein
FFUJ_12020 (CCT75967.1; 2543 aa, - strand): polyketide synthase. predicted role: biosynthetic; domain order PKS_KS(Iterative-KS) - PKS_AT - PKS_DH - cMT - PKS_ER - PKS_KR - PKS_PP
FFUJ_12021 (CCT75968.1; 1432 aa, - strand): related to multidrug resistance protein. predicted role: transport
FFUJ_12022 (CCT76078.1; 244 aa, + strand): uncharacterized protein
FFUJ_12023 (CCT75969.1; 725 aa, + strand): related to nitrate assimilation regulatory protein nirA

References: PMID 27856636